Reaction: N-Acetyl-D-galactosamino-1,5-lactone + H2O <=> N-acetyl-D-galactosaminate
KEGG reaction R12977

Equation:
N-Acetyl-D-galactosamino-1,5-lactone + H2O <=> N-acetyl-D-galactosaminate

Compounds:
* H2O (C00001, H2O)
* N-acetyl-D-galactosaminate (C03408, C8H15NO7)
* N-Acetyl-D-galactosamino-1,5-lactone (C22489, C8H13NO6)

Substrate-product pairs:
* N-acetyl-D-galactosaminate / N-Acetyl-D-galactosamino-1,5-lactone (RC00537)

Enzymes:
* N-acylhexosamine oxidase (EC 1.1.3.29)

Comment:
* the second step of two-step reaction (see R12975, R12976+R12977)
